MAPK1 (Homo sapiens): relations recorded in PhosphoSitePlus

MAPK1 changes the state of ATF2 [PMID 7535770, 7737129, 7737130, 7824938, 10777545, 10821277 and 63 more]; BRAF [PMID 8621729, 11698404, 14654779, 15302935, 15664191, 16508002 and 24 more]; CASP8 [PMID 8681376, 9311998, 10783243, 10894160, 10894161, 11278665 and 11 more]; CCNB1 [PMID 11242082, 12447691, 12524548, 20117088, 22230261, 22726437 and 5 more]; CDK2 [PMID 1396589, 8443411, 9038181, 10085115, 10931829, 10962581 and 56 more]; CDKN1A [PMID 11779850, 12058028, 12730199, 15964852, 16508017, 16964243 and 19 more]; CDKN1B [PMID 9042862, 10375532, 10781063, 10831586, 10931950, 11250155 and 78 more]; ELK1 [PMID 7588619, 7889942, 8007980, 8262053, 8386592, 8477450 and 45 more]; ERG [PMID 15082862, 22115753, 22497526, 23918819, 24275569, 24719451 and 4 more]; ETS1 [PMID 8552081, 8761310, 9864370, 10358095, 11739801, 11782450 and 13 more]; FGFR1 [PMID 12419216, 12974390, 18411303, 18452557, 19652666, 23405013 and 2 more]; FGFR2 [PMID 12419216, 12974390, 18452557, 19652666, 24275569, 31146385]; FOS [PMID 7588633, 7816602, 10617617, 11739397, 12134156, 12972619 and 13 more]; HIF1A [PMID 16954218, 18687685, 21712546, 22617229, 24719451, 25159151 and 4 more]; IRS1 [PMID 7739560, 8816480, 12765939, 14769130, 15306821, 15576463 and 33 more]; JUN [PMID 1496019, 1922387, 7600582, 7737130, 7744008, 7992057 and 167 more]; L1CAM [PMID 10608864, 10818153, 17151951, 18669648, 20068231, 21080252 and 4 more]; MAP2K1 [PMID 7565670, 7565795, 7731720, 7929275, 7935411, 8013650 and 57 more]; MYLK [PMID 9128257, 11964068, 14743221, 15310280, 18088087, 19413330 and 7 more]; NCF2 [PMID 8130204, 9435318, 9931304, 10400704, 11796733, 12732142 and 11 more]; PLA2G4A [PMID 7766652, 8381049, 8636128, 9468497, 11737068, 12370087 and 14 more]; RXRA [PMID 7791761, 10377179, 10938135, 11467847, 11826406, 12048211 and 11 more]; SMAD2 [PMID 9620846, 10197981, 10934479, 11294908, 12193595, 12592392 and 19 more]; SMAD3 [PMID 9380693, 10197981, 10934479, 11294908, 12193595, 12592392 and 25 more]; SP3 [PMID 17685427, 18669648, 19690332, 20068231, 20363803, 21406692 and 14 more].
MAPK1 changes the state of STAT3 [PMID 7543024, 9153303, 9305919, 9343414, 10521505, 10542198 and 187 more]; STAT5A [PMID 9153303, 10194762, 12407017, 20508164, 21712546, 22547687 and 11 more]; TP53 [PMID 1406679, 8327466, 9363941, 9733515, 9843217, 9925639 and 401 more].
MAPK1 controls phosphorylation of ABI1 [PMID 15657136, 17202194, 17446864, 17855441, 18088087, 18187866 and 48 more]; ADAM17 [PMID 12058067, 18187448, 18722532, 20188673, 21570469, 21586567 and 13 more]; ADD1 [PMID 15302935, 15822905, 17287340, 18088087, 18452278, 18491316 and 51 more]; ADD2 [PMID 18510355, 19413330, 19651622, 19664995, 20071362, 20363803 and 20 more]; AKAP4 [PMID 12509440, 27901058]; ALOX5 [PMID 12205041, 12670876, 24860872, 36682398]; APBB1 [PMID 14697653, 22496350, 24719451, 27251275]; AR [PMID 15239671, 18511414, 21157430, 22275373, 23321516, 24719451 and 7 more]; ARHGEF2 [PMID 18211802, 18707149, 19261619, 19690332, 22617229, 23749302 and 4 more]; ARRB1 [PMID 10347142, 15456867, 19014372, 19153083, 19413330, 19651622 and 26 more]; ARRB2 [PMID 26324936]; ASB2 [PMID 24044920]; ASL [PMID 36270249]; ATF2 [PMID 7535770, 7737129, 7737130, 7824938, 10777545, 10821277 and 63 more]; BAD [PMID 10558990, 10597268, 10611223, 10976111, 11085518, 11577096 and 74 more]; BANP [PMID 26080397]; BCL2 [PMID 9312139, 9735392, 10567572, 10669763, 10677502, 10766756 and 19 more]; BCL2L11 [PMID 14555991, 14676826, 15486195, 17525735, 18063582, 18174237 and 6 more]; BCL6 [PMID 9649500, 20363803, 21552520, 22424773, 22617229, 23186163 and 9 more]; BMF [PMID 12591950, 22258404]; BRAF [PMID 8621729, 14654779, 15302935, 15664191, 16508002, 16964243 and 22 more]; CAD [PMID 14991569, 15890648, 17206380, 25472841, 25814448, 31391321 and 1 more]; CALD1 [PMID 26079947]; CAPN2 [PMID 10644690, 11319218, 14993287, 26248159]; CASP8 [PMID 20937773, 21712546, 24342355, 24484936, 26036637, 29233910].
MAPK1 controls phosphorylation of CASP9 [PMID 12792650, 16287866, 16888006, 17466630, 18083711, 18669648 and 4 more]; CCDC88A [PMID 21712546, 22424773, 22617229, 23186163, 23312004, 23749302 and 4 more]; CCNB1 [PMID 11242082, 12447691, 12524548, 20117088, 22726437, 24101512 and 4 more]; CDC73 [PMID 35551175]; CDCA5 [PMID 17081983, 18669648, 19276368, 19413330, 20068231, 20363803 and 16 more]; CDK2 [PMID 1396589, 8443411, 9038181, 10085115, 10931829, 11959850 and 55 more]; CDKN1A [PMID 11779850, 12058028, 12730199, 15964852, 16508017, 16964243 and 19 more]; CDKN1B [PMID 10375532, 10781063, 10831586, 10931950, 11250155, 11425869 and 75 more]; CEBPA [PMID 14701740, 16446383, 16807249, 20101026, 26515730]; CEBPB [PMID 8384717, 10995751, 12048245, 12213825, 15878863, 16009338 and 13 more]; CENPE [PMID 9744883, 16565220, 18669648, 19691289, 20860994, 21712546 and 11 more]; CEP55 [PMID 16198290, 16964243, 18452278, 18669648, 18691976, 19276368 and 25 more]; CIC [PMID 15302935, 18452278, 19690332, 20071362, 20363803, 20736484 and 16 more]; CIITA [PMID 15210796, 17095509, 18245089, 20538595, 26181363]; CITED2 [PMID 23082118]; COPS6 [PMID 26267535]; CREBBP [PMID 21751375]; CRTC2 [PMID 33000695]; CRTC3 [PMID 18669648, 19648646, 20068231, 20363803, 21712546, 22115753 and 11 more]; CSNK2A1 [PMID 7592773, 18691976, 19941816, 30392930, 36646788]; CTNND1 [PMID 15684660, 16964243, 17855441, 19664994, 19664995, 20736484 and 14 more]; CTTN [PMID 10537323, 15302935, 15570572, 16674116, 16964243, 17016520 and 94 more]; DAPK1 [PMID 15616583, 26769850]; DAZAP1 [PMID 16848763]; DHPS [PMID 32989218].
MAPK1 controls phosphorylation of DLG2 [PMID 22618309]; DMTN [PMID 18088087, 19690332, 20058876, 20071362, 20886841, 21712546 and 12 more]; DNM1L [PMID 17494752, 17924679, 18088087, 18187866, 18234856, 18669648 and 114 more]; DNMT3A [PMID 19664995, 20068231, 20363803, 21406692, 21983960, 23749302 and 3 more]; DUSP1 [PMID 16286470]; DUSP16 [PMID 12794087, 15689616, 25159151, 27251275]; DUSP5 [PMID 19666109]; DUSP6 [PMID 15632084, 19106095, 22848439]; DYRK1B [PMID 24719451, 26346493, 27251275]; EGFR [PMID 1939237, 2115882, 2543683, 3138233, 7505275, 7805884 and 54 more]; EIF2AK2 [PMID 9528799, 11337501, 15880455, 17404396, 32690681, 32801355 and 6 more]; EIF2S1 [PMID 3352609, 7622470, 7641700, 9930704, 11432733, 11513750 and 85 more]; EIF4EBP1 [PMID 9465032, 10364159, 10942774, 11410517, 11553333, 11691836 and 200 more]; EIF4G1 [PMID 23263986, 30012863]; ELK1 [PMID 7588619, 7889942, 8007980, 8262053, 8386592, 8477450 and 42 more]; EP300 [PMID 17623675, 18452278, 19413330, 19664994, 19664995, 21406692 and 17 more]; EPAS1 [PMID 27251275, 30962349, 35191554, 37473874]; ERBB2 [PMID 21983960, 23186163, 24719451, 25814448, 25850435, 27251275 and 5 more]; ERF [PMID 7588608, 10330152, 14729966, 16964243, 18212344, 18669648 and 22 more]; ERG [PMID 22115753, 22497526, 23918819, 24275569, 24719451, 25885538 and 3 more]; ESPL1 [PMID 11747808, 12771378, 16868023, 17484111, 17974570, 18843049 and 9 more]; ESR1 [PMID 7476978, 7491495, 7689695, 7784095, 7984152, 8180109 and 91 more]; ETS1 [PMID 8552081, 8761310, 9864370, 10358095, 11739801, 11782450 and 12 more]; EWSR1 [PMID 19076070, 33293370]; EXOC7 [PMID 16964243, 19413330, 19664994, 20071362, 20097925, 21983960 and 13 more].
MAPK1 controls phosphorylation of FBXW7 [PMID 22399798, 22608923, 25753158, 31152129, 32457290, 33271455 and 1 more]; FGFR1 [PMID 18411303, 23405013, 24141780, 31146385]; FGFR2 [PMID 24275569, 31146385]; FHOD1 [PMID 18088087, 18220336, 18669648, 18691976, 19276368, 19413330 and 14 more]; FOS [PMID 7588633, 7816602, 12134156, 12972619, 16055710, 17018293 and 8 more]; FOSL2 [PMID 18452278, 19276368, 20068231, 21712546, 22424773, 22617229 and 5 more]; FOXO3 [PMID 18204439, 19651622, 19690332, 20068231, 20071362, 20363803 and 18 more]; GAB1 [PMID 11445578, 15379552]; GAB2 [PMID 15356145, 18180459, 19172738, 23186163, 25884760]; GABBR1 [PMID 37686242]; GATA6 [PMID 18454176, 18669648, 20068231, 21712546]; GLE1 [PMID 19690332, 19691289, 20068231, 21983960, 22115753, 22424773 and 9 more]; GLI1 [PMID 26190112, 28562331, 35831023]; GLRA1 [PMID 31433808, 32579955]; GORASP2 [PMID 11408587, 11739401, 12695496, 16533948, 17182854, 17287340 and 30 more]; GRB10 [PMID 15952796, 20393185, 21659604, 21712546, 22115753, 22496350 and 9 more]; GSK3B [PMID 16039586, 18451303]; GTF2I [PMID 10648599]; HDAC6 [PMID 24089523, 24275569]; HECTD3 [PMID 28716524]; HELLS [PMID 20860994, 21406692, 21712546, 21983960, 23186163, 23312004 and 7 more]; HIF1A [PMID 16954218, 18687685, 21712546, 22617229, 24719451, 25159151 and 4 more]; HNRNPK [PMID 11231586, 11259409, 15302935, 16083285, 16564677, 16674116 and 63 more]; HSF1 [PMID 8940068, 8946918, 9121459, 12917326, 15364926, 15760475 and 55 more]; HSF4 [PMID 16371476, 20620219, 27251275, 30316871].
MAPK1 controls phosphorylation of IER3 [PMID 12356731]; IL2RB [PMID 26152718]; IRS1 [PMID 12765939, 14769130, 15306821, 15576463, 15604215, 16020478 and 31 more]; JUN [PMID 1496019, 1922387, 7600582, 7737130, 7744008, 7992057 and 160 more]; KDM4B [PMID 15302935, 19690332, 20736484, 21712546, 21983960, 22115753 and 11 more]; KLF8 [PMID 27293988, 30972179]; KRT8 [PMID 9054461, 9524113, 10623656, 15368451, 16343483, 16554440 and 23 more]; L1CAM [PMID 10608864, 17151951, 18669648, 20068231, 21080252, 21712546 and 3 more]; LCK [PMID 7597029, 8226850, 8506364, 8618896, 21983960, 23749302 and 2 more]; LIFR [PMID 7777512, 10858440, 18624908, 22306348, 25159151, 28122243 and 2 more]; LIN28A [PMID 19664995, 21406692, 21983960, 28179426]; LYL1 [PMID 20844761, 23186163, 23628362, 24667141, 27251275]; MAFA [PMID 11416124, 23660596, 29339498, 35406570]; MAP2K1 [PMID 8013650, 8114697, 9351825, 10567369, 12609978, 14993270 and 18 more]; MAPK7 [PMID 12628002, 18669648, 19369195, 19651622, 19664994, 20667468 and 10 more]; MAPKAPK2 [PMID 8846784, 12171911, 15271996, 15629715, 15632108, 16278218 and 31 more]; MAPKAPK5 [PMID 9628874, 17254968, 18669648, 19690332, 20734105, 21983960 and 6 more]; MAPT [PMID 7706316, 8318230, 8506352, 8858002, 8930358, 8999860 and 276 more]; MARCKS [PMID 18510355, 18669648, 19413330, 19651622, 19664994, 20068231 and 18 more]; MBP [PMID 1939237, 20886841, 24719451, 27251275]; MCL1 [PMID 12223490, 15241487, 17463001, 18220336, 18676833, 19276368 and 19 more]; MCRIP1 [PMID 19276368, 19651622, 20068231, 20071362, 20363803, 20686112 and 18 more]; MCTS1 [PMID 17016429]; MDM2 [PMID 11504915, 11715018, 11850850, 11960368, 11983168, 15001356 and 50 more]; MED1 [PMID 12356758, 16314496, 18452278, 21552520, 21983960, 23749302 and 9 more].
MAPK1 controls phosphorylation of MED14 [PMID 15302935, 18452278, 19369195, 22424773, 23749302, 24049075 and 2 more]; METTL3 [PMID 16964243, 18669648, 19413330, 19664994, 19664995, 19690332 and 18 more]; MITF [PMID 1698554, 2457811, 2458842, 7536655, 8695840, 9199364 and 20 more]; MKNK1 [PMID 16982703, 17130135, 17590453, 17689282, 18299328, 19574459 and 2 more]; MRTFA [PMID 18669648, 18694962, 19413330, 19651622, 19664995, 20068231 and 22 more]; MTMR2 [PMID 18452278, 18669648, 19351860, 19413330, 19690332, 21372139 and 12 more]; MYC [PMID 1651323, 8386367, 10551811, 10706881, 10713166, 10866684 and 118 more]; MYCN [PMID 15302935, 18220336, 19111882, 20068231, 21406692, 21659604 and 17 more]; MYLK [PMID 11964068, 15310280, 18088087, 19413330, 20071362, 21983960 and 5 more]; NADK [PMID 18669648, 19690332, 20058876, 20363803, 20686112, 21712546 and 17 more]; NANOG [PMID 24678451]; NCAM1 [PMID 28193531]; NCF1 [PMID 8089108, 8130204, 8626435, 9435318, 10400704, 10559253 and 29 more]; NCF2 [PMID 9931304, 20058876, 21552520, 23312004, 27251275]; NCOA1 [PMID 10660621, 11073973, 12163482, 20068231, 21550420, 22617229 and 7 more]; NCOA2 [PMID 11301320, 18669648, 19369195, 19413330, 21406692, 21712546 and 13 more]; NCOA6 [PMID 11773444, 19276368, 25159151]; NDEL1 [PMID 12556484, 18669648, 20068231, 21712546, 22067460, 22617229 and 4 more]; NEFL [PMID 16452125, 20860994]; NFATC4 [PMID 15657420]; NOS3 [PMID 35182051]; NOX5 [PMID 17164239, 21297032, 21642394, 24505490, 24992705]; NOXA1 [PMID 20110267]; NR3C2 [PMID 20363803, 22798426, 23312004, 24206662, 27184836]; NR4A1 [PMID 22002310].
MAPK1 controls phosphorylation of NR5A1 [PMID 14596681, 15523052, 17901130, 19995909, 35592512]; NUP153 [PMID 15302935, 16964243, 18220336, 18669648, 19276368, 19413330 and 43 more]; NUP214 [PMID 19767751]; NUP50 [PMID 16964243, 17287340, 18669648, 19276368, 19413330, 19664995 and 28 more]; PARP1 [PMID 16627622, 21983960, 23597856]; PARVA [PMID 15353548, 18691976, 19369195, 19651622, 20068231, 20071362 and 17 more]; PBK [PMID 18669648, 19276368, 19413330, 20068231, 21712546, 22617229 and 8 more]; PCBP2 [PMID 16964243, 17446864, 17475908, 17924679, 18452278, 18669648 and 41 more]; PDE4B [PMID 11030732]; PDE4C [PMID 11030732]; PDE4D [PMID 10022832, 10828059, 11030732, 16973330]; PDX1 [PMID 12810726]; PGK1 [PMID 17081983, 18187866, 18212344, 18510355, 18669648, 18707149 and 47 more]; PGR [PMID 7476977, 8702648, 10628747, 10655479, 11110801, 11509655 and 15 more]; PITPNM1 [PMID 15125835, 23186163, 23312004, 24719451, 27251275]; PKM [PMID 16964243, 17287340, 18088087, 18187866, 18212344, 18578522 and 62 more]; PLA2G4A [PMID 7766652, 8381049, 8636128, 9468497, 11737068, 12370087 and 14 more]; PLCB1 [PMID 11287604, 11481231]; PML [PMID 15093545, 18212344, 19015637, 19664995, 20071362, 20164059 and 12 more]; POU5F1 [PMID 21983960, 22474382, 23024368, 32409685, 33565603]; PPARG [PMID 9030579, 9099735, 11733495, 15507114, 16574647, 17101779 and 11 more]; PRDX6 [PMID 19140803, 19664994, 23312004, 24275569, 25814448, 25850435 and 1 more]; PTPN12 [PMID 18088087, 18669648, 20071362, 21659604, 21876001, 21983960 and 7 more]; PTPN7 [PMID 10206983, 10559944, 16226275, 16441242, 18088087, 23186163 and 3 more]; PTPRCAP [PMID 28827793, 31537385, 31661482].
MAPK1 controls phosphorylation of PXN [PMID 11784715, 12837288, 15494312, 18042622, 18676874, 19276368 and 5 more]; RAMAC [PMID 18220336, 18452278, 18669648, 19276368, 19690332, 20068231 and 20 more]; RBM17 [PMID 17081983, 18707149, 19413330, 19651622, 20068231, 20230923 and 29 more]; REST [PMID 15302935, 18452278, 19413330, 20068231, 21406692, 21983960 and 12 more]; RGS19 [PMID 10993892, 15488168, 25814448]; RORA [PMID 17512500]; RORC [PMID 23749302, 27251275, 35294872]; RPS3 [PMID 15950189, 17560175]; RPS6KA1 [PMID 8387505, 9430688, 11335727, 11532940, 11544482, 12832467 and 27 more]; RPS6KA3 [PMID 9430688, 10856237, 12832467, 16626623, 16946300, 17785202 and 4 more]; RPS6KA5 [PMID 9687510, 11018520, 12414794, 14578350, 15522277, 15568999 and 9 more]; RPS6KB1 [PMID 7489717, 7545671, 9218810, 9271440, 9722592, 11145615 and 95 more]; RPTOR [PMID 15302935, 16964243, 18187866, 18452278, 18491316, 18669648 and 64 more]; RRAS2 [PMID 18578522, 18669648, 18691976, 19369195, 19413330, 19664994 and 37 more]; RUNX1 [PMID 8668214, 15475366, 16046550, 17015473, 17023045, 18003885 and 14 more]; RXRA [PMID 10377179, 11826406, 12048211, 16551633, 17900311, 18003614 and 5 more]; SH2B1 [PMID 10473609, 18220336, 18669648, 19276368, 21712546, 22617229 and 6 more]; SHARPIN [PMID 18669648, 21712546, 22424773, 22617229, 23186163, 23312004 and 9 more]; SHC4 [PMID 31121283]; SHOC2 [PMID 30865892]; SLC6A4 [PMID 19270731, 24450286]; SLC9A1 [PMID 11604491, 15253667, 17209041, 18088087, 18180459, 18669648 and 34 more]; SMAD1 [PMID 9335504, 11752591, 17289590, 19914168, 27014871]; SMAD2 [PMID 9620846, 10197981, 12193595, 15520018, 16156666, 17035229 and 13 more]; SMAD3 [PMID 9380693, 10197981, 12193595, 15241418, 15520018, 16156666 and 19 more].
MAPK1 controls phosphorylation of SNAI1 [PMID 15647282, 19923321, 20305697, 23644467, 28892081, 31209060]; SNAI2 [PMID 22727060, 23851495, 24662826, 25850435, 25855378]; SORBS3 [PMID 15184391, 17486060]; SOS1 [PMID 7739560, 8816480, 21983960, 22617229, 22827337, 23186163 and 7 more]; SOX10 [PMID 27251275, 29295999, 29315345]; SP1 [PMID 11904305, 14593115, 14744793, 15302935, 16377629, 16964243 and 27 more]; SP3 [PMID 17685427, 18669648, 19690332, 20068231, 20363803, 21406692 and 14 more]; SPHK1 [PMID 14532121, 15623571, 16243846, 16522638, 18852266, 19815712 and 5 more]; SPHK2 [PMID 17311928, 18691976, 21983960, 22424773, 22617229, 23186163 and 6 more]; SREBF1 [PMID 10915800, 18403372, 18669648, 20863500, 22384276, 23312004 and 3 more]; SREBF2 [PMID 14988395, 18403372]; STAT3 [PMID 7543024, 9153303, 9305919, 9343414, 10521505, 10542198 and 186 more]; STAT5A [PMID 9153303, 10194762, 12407017, 20508164, 21712546, 22547687 and 11 more]; STIM1 [PMID 17924679, 18088087, 18578522, 18669648, 19413330, 19415658 and 47 more]; STMN3 [PMID 22115753, 22577147, 23312004, 23749302, 24719451, 27251275]; TAB1 [PMID 14592977, 16845370, 18021073, 19393267, 22216226, 22307082 and 3 more]; TAGLN2 [PMID 21712546, 25814448, 27251275, 30041673]; TCF3 [PMID 12810726, 14592976, 19276368, 19690332, 19801649, 21552520 and 2 more]; TERF2 [PMID 15302935, 16964243, 18187866, 18669648, 18691976, 18847512 and 48 more]; TFAM [PMID 24719451, 24768991]; TGS1 [PMID 19413330, 22115753, 23749302, 24358311]; TH [PMID 7901013, 9920892, 11359875, 12421349, 14570886, 16644734 and 5 more]; THRB [PMID 12809513]; TOB1 [PMID 12050114, 12151396, 22252318, 26165839]; TOP2A [PMID 7635160, 11699638, 15302935, 16565220, 16964243, 17081983 and 67 more].
MAPK1 controls phosphorylation of TP53 [PMID 1406679, 8327466, 9363941, 9733515, 9843217, 9925639 and 400 more]; TP53BP2 [PMID 24312625]; TPD52 [PMID 22617229, 27362937, 35194188]; TPPP [PMID 15822905, 17693641, 18669648, 19413330, 20363803, 20886841 and 10 more]; TRAP1 [PMID 25814448, 28099845]; TSC2 [PMID 15647351, 15851026, 17671177, 20008839, 21983960, 23186163 and 6 more]; TTK [PMID 17924679, 18083840, 18545697, 18669648, 18680479, 18691976 and 29 more]; TWIST1 [PMID 21502402, 22617229, 24719451, 25850435, 26959880, 26975371 and 4 more]; TXNIP [PMID 18669648, 20068231, 23186163, 30410860, 31320475]; USP11 [PMID 18669648, 19664995, 21712546, 22424773, 23749302, 24275569 and 5 more]; WASF2 [PMID 15657136, 17202194, 19651622, 19917258, 20044836, 20164059 and 10 more]; WTAP [PMID 15302935, 18452278, 18491316, 18669648, 19413330, 19651622 and 32 more]; WWC1 [PMID 22784093, 24269383]; YTHDF2 [PMID 16964243, 18452278, 18691976, 19651622, 19664994, 20068231 and 14 more].
MAPK1 has its phosphorylation controlled by CSNK2A1 [PMID 18760948, 21730285, 25159151]; FER [PMID 8155326, 9124279, 9482941, 9677429, 10206983, 10464310 and 810 more]; JAK2 [PMID 7651428, 8155326, 9124279, 9446616, 9482941, 9677429 and 828 more]; MAP2K1 [PMID 1330321, 1381507, 7559390, 7651428, 7898932, 7992057 and 938 more]; RET [PMID 8155326, 9124279, 9482941, 9677429, 10206983, 10464310 and 810 more]; SGK1 [PMID 19447520].
MAPK1 has its state changed by JAK2 [PMID 1330321, 1883394, 7651428, 7898932, 7992057, 8125934 and 918 more]; MAP2K1 [PMID 1330321, 1381507, 3287375, 7559390, 7651428, 7898932 and 983 more].